Putrescine degradation in Erythroxylum novogranatense (Peruvian coca) (Erythroxylum coca var. novogranatense)

Class: Amine and polyamine degradation

Member: Spermidine copper dependent amine oxidase 1, gene AOC1, UniProt A0AAV8SWZ8, EC 1.4.3.-
  a primary methyl amine + O2 + H2O = an aldehyde + H2O2 + NH4(+) [RHEA:16153]
  Cofactors: Mn(2+), Cu cation, L-topaquinone residue
  Location: Peroxisome
  Evidence for the pathway: by similarity
Member: Spermidine copper dependent amine oxidase 2, gene AOC2, UniProt A0AAV8U3N8, EC 1.4.3.-
  a primary methyl amine + O2 + H2O = an aldehyde + H2O2 + NH4(+) [RHEA:16153]
  Cofactors: Mn(2+), Cu cation, L-topaquinone residue
  Location: Peroxisome
  Evidence for the pathway: by similarity
